diphenolic acid
Xenopus laevis, Comparative Toxicogenomics Database, MeSH C000622346

Interactions in context:
- diphenolic acid binds to and results in increased activity of ESR2.L protein (PMID 33049310)
